MNXR156683: Exchange of ArgAlaPhe

Reaction: Arginyl-Alanine-Phenylalanine [side 1] = Arginyl-Alanine-Phenylalanine [side 2]
Mass and charge balanced. Transport between compartments.

The same reaction in each source database:
- BiGG EX_argalaphe_e (Exchange of ArgAlaPhe): Arginyl-Alanine-Phenylalanine [model boundary] = Arginyl-Alanine-Phenylalanine [extracellular]
